Pathway figure: Unique P450 Peroxygenase System Facilitated by a Dual-Functional Small Molecule: Concept, Application, and Perspective
Paper: A Unique P450 Peroxygenase System Facilitated by a Dual-Functional Small Molecule: Concept, Application, and Perspective. Siyu Di, et al. Antioxidants (Basel). 2022 Mar;11(3):529. PMC8944620, F1

Caption: The catalytic cycle of cytochrome P450 monooxygenase and the peroxide-shunt pathway.
